# Oxymetholone
KEGG compound C07393

Properties
  Formula: C21H32O3
  Exact mass: 332.2351
  Mol weight: 332.477

Comment
  Same as: D00490

Cross-references
  CAS: 434-07-1
  PubChem: 9597
  ChEBI: 7864
  NIKKAJI: J2.043E
